# PDGFD
Organism: Homo sapiens
Protein name: Platelet-derived growth factor D

Receptors in cell-cell communication lists:
1. PDGFRB (Platelet-derived growth factor receptor beta): listed by Baccin 2019 (via LIANA), CellCall (via LIANA), CellChatDB (via LIANA), CellChatDB v2, CellPhoneDB (via LIANA), CellPhoneDB v5, CellTalkDB, Cellinker (via LIANA), ConnectomeDB2025, EMBRACE (via LIANA), ICELLNET v2, LRdb, NicheNet v1, NicheNet v2, OmniPath ligrecextra, Ramilowski 2015, Raredon 2019, connectomeDB2020, iTALK; PDGF signalling; secreted signaling; Signaling by Platelet-derived growth factor; ligand-receptor; Cytokine: RTK; secreted ligand; literature supported; stimulation; growth factor; PDGF; PMID 15207812, 11331881, 15207811, 14514732, 28267575, 21098708, 23331499
2. PDGFRA (Platelet-derived growth factor receptor alpha): listed by Baccin 2019 (via LIANA), CellCall (via LIANA), CellTalkDB, EMBRACE (via LIANA), LRdb, NicheNet v2, OmniPath ligrecextra, Ramilowski 2015, iTALK; putative; stimulation; growth factor; PMID 32196115
3. PDGFRA+PDGFRB: listed by CellPhoneDB (via LIANA), CellPhoneDB v5, LIANA consensus, OmniPath ligrecextra; Signaling by Platelet-derived growth factor; ligand-receptor